# probable chemotaxis protein methyltransferase (PA3348); also called cheR1

Organism: Pseudomonas aeruginosa PAO1
Location: Cytoplasmic
Specific function: S-adenosylmethionine-dependent methyltransferase activity

## Reactions
a [protein]-α-L-glutamate + S-adenosyl-L-methionine => a [protein]-L-glutamate-O5-methyl-ester + S-adenosyl-L-homocysteine

## Gene Ontology
Function: S-adenosylmethionine-dependent methyltransferase activity